1-4-alpha-D-galacturonosyl (cpd21755) in ModelSEED biochemistry

formula C18H21O17R2, charge -3; SMILES *[C@@H]1[C@H](O)[C@@H](O)[C@@H](O[C@@H]2[C@H](O)[C@@H](O)[C@@H](O[C@@H]3[C@H](O)[C@@H](O)[C@@H](*)O[C@@H]3C(=O)[O-])O[C@@H]2C(=O)[O-])O[C@@H]1C(=O)[O-]

Synonyms: a 1,4-alpha-D-D-galactosyluronate; a 1,4-alpha-poly-D-galacturonate; a homogalacturonan; a modified galacturonan

MetaCyc 1-4-alpha-D-galacturonosyl, Modified-Galacturonans

Formed in:
- H2O + Methylesterified-homogalacturonan <=> H+ + Methanol + 1-4-alpha-D-galacturonosyl (rxn23769, EC 3.1.1.11)
- H2O <=> 1-4-alpha-D-galacturonosyl (rxn23770, EC 3.2.1.15)
- H2O + Pectin <=> H+ + Methanol + 1-4-alpha-D-galacturonosyl (rxn44061, EC 3.1.1.11)
Consumed in:
- S-Adenosyl-L-methionine + 1-4-alpha-D-galacturonosyl <=> S-Adenosyl-homocysteine + Methylesterified-homogalacturonan (rxn23767, EC 2.1.1.-)
- UDP-xylose + 1-4-alpha-D-galacturonosyl <=> UDP + Xylogalacturonan (rxn25681, EC 2.4.2.41)
- S-Adenosyl-L-methionine + 1-4-alpha-D-galacturonosyl <=> S-Adenosyl-homocysteine + H+ + Pectin (rxn41899)